MNXR99789: reaction in the MetaNetX namespace

Reaction: 2 UDP (MNXM1102128) + L2n2bdl4fn4m2masn (MNXM164876) = 2 UDP-alpha-D-galactose (MNXM1104754) + N2bdl4fn4m2masn (MNXM164986)
Not balanced or not checked.
Compounds:
- UDP (MNXM1102128; chebi:58223), C9H11N2O12P2, charge -3, SMILES O=C1C=CN([C@@H]2O[C@H](COP(=O)([O-])OP(=O)([O-])[O-])[C@@H](O)[C@H]2O)C(=O)N1
- L2n2bdl4fn4m2masn (MNXM164876; biggM:l2n2bdl4fn4m2masn)
- UDP-alpha-D-galactose (MNXM1104754; chebi:66914), C15H22N2O17P2, charge -2, SMILES O=C1C=CN([C@@H]2O[C@H](COP(=O)([O-])OP(=O)([O-])O[C@H]3O[C@H](CO)[C@H](O)[C@H](O)[C@H]3O)[C@@H](O)[C@H]2O)C(=O)N1
- N2bdl4fn4m2masn (MNXM164986; biggM:n2bdl4fn4m2masn)

The same reaction in each source database:
- BiGG G14N18g: 2 H+ + 2 UDP C9H11N2O12P2 + L2n2bdl4fn4m2masn[g] = 2 UDPgalactose + N2bdl4fn4m2masn[g]
